MNXR117600: 2-(alpha-hydroxyethyl)-TPP:[dihydrolipoyllysine-residue acetyltransferase]-lipoyllysine acetyltransferase

Reaction: 2-(1-hydroxyethyl)thiamine diphosphate + a [pyruvate dehydrogenase E2 protein] N6-lipoyl-L-lysine = thiamine diphosphate + a [pyruvate dehydrogenase E2 protein] N6-S-acetyldihydrolipoyl-L-lysine
Mass and charge balanced.
Compounds:
- 2-(1-hydroxyethyl)thiamine diphosphate (MNXM1705; chebi:58939), C14H20N4O8P2S, charge -2, SMILES CC1=NC(N)=C(C[N+]2=C(C(C)O)SC(CCOP(=O)([O-])OP(=O)([O-])[O-])=C2C)C=N1
- a [pyruvate dehydrogenase E2 protein] N6-lipoyl-L-lysine (MNXM9070; metacycM:Pyruvate-dehydrogenase-lipoate), C15H26N2O2S2*2, charge 0, SMILES [*]CC(=O)C(CCCCNC(=O)CCCC[C@H]1CCSS1)N[*]
- thiamine diphosphate (MNXM256; chebi:58937), C12H16N4O7P2S, charge -2, SMILES CC1=NC(N)=C(C[N+]2=CSC(CCOP(=O)([O-])OP(=O)([O-])[O-])=C2C)C=N1
- a [pyruvate dehydrogenase E2 protein] N6-S-acetyldihydrolipoyl-L-lysine (MNXM9069; metacycM:Pyruvate-dehydrogenase-acetylDHlipoyl), C17H30N2O3S2*2, charge 0, SMILES [*]CC(=O)[C@H](CCCCNC(=O)CCCCC(S)CCSC(C)=O)N[*]
EC numbers: 1.2.4.1 (pyruvate dehydrogenase (acetyl-transferring))

The same reaction in each source database:
- MetaCyc RXN-12508 (2-(alpha-hydroxyethyl)-TPP:[dihydrolipoyllysine-residue acetyltransferase]-lipoyllysine acetyltransferase): 2-(alpha-hydroxyethyl)thiamine diphosphate + a [pyruvate dehydrogenase E2 protein] N6-lipoyl-L-lysine => a [pyruvate dehydrogenase E2 protein] N6-S-acetyldihydrolipoyl-L-lysine + thiamine diphosphate
- ModelSEED rxn22957 (2-(alpha-hydroxyethyl)-TPP:[dihydrolipoyllysine-residue acetyltransferase]-lipoyllysine acetyltransferase; RXN-12508.c): 2-Hydroxyethyl-ThPP + Pyruvate-dehydrogenase-lipoate = TPP + Pyruvate-dehydrogenase-acetylDHlipoyl
